MNXR174229: 3-oxoacid CoA-transferase

Reaction: succinyl-CoA + 3-Oxo acid = succinate + 3-KETOACYL-COA
Not balanced or not checked.
Compounds:
- succinyl-CoA (MNXM1104774; chebi:57292), C25H35N7O19P3S, charge -5, SMILES CC(C)(COP(=O)([O-])OP(=O)([O-])OC[C@H]1O[C@@H](N2C=NC3=C2N=CN=C3N)[C@H](O)[C@@H]1OP(=O)([O-])[O-])[C@@H](O)C(=O)NCCC(=O)NCCSC(=O)CCC(=O)[O-]
- 3-Oxo acid (MNXM729545; seedM:cpd11926), C3H2O3*, charge -1, SMILES [*]C(=O)CC(=O)[O-]
- succinate (MNXM25; chebi:30031), C4H4O4, charge -2, SMILES O=C([O-])CCC(=O)[O-]
- 3-KETOACYL-COA (MNXM484281; seedM:cpd22026), C25H35N7O18P3S*, charge -4, SMILES [*]CC(=O)CC(=O)SCCNC(=O)CCNC(=O)[C@H](O)C(C)(C)COP(=O)([O-])OP(=O)([O-])OC[C@H]1O[C@@H](N2C=NC3=C(N)N=CN=C32)[C@H](O)[C@@H]1OP(=O)([O-])[O-]
EC numbers: 2.8.3.5 (3-oxoacid CoA-transferase)

The same reaction in each source database:
- ModelSEED rxn17769 (3-oxoacid CoA-transferase; 3-OXOACID-COA-TRANSFERASE-RXN.c; 3-ketoacid CoA-transferase; 3-ketoacid coenzyme A transferase; 3-oxo-CoA transferase; 3-oxoacid CoA dehydrogenase; 3-oxoacid coenzyme A-transferase; acetoacetate succinyl-CoA transferase; acetoacetyl coenzyme A-succinic thiophorase; succinyl coenzyme A-acetoacetyl coenzyme A-transferase; succinyl-CoA transferase; succinyl-CoA:3-oxo-acid CoA-transferase): Succinyl-CoA + 3-Oxo acid = Succinate + 3-KETOACYL-COA
